HTR3D
Organism: Homo sapiens
Identifier: Q70Z44
Protein name: 5-hydroxytryptamine receptor 3D

Regulation collected from pathway and interaction resources:
1. Signalling regulators without a cited paper, each acts on HTR3D: DDC [CellChatDB, CellPhoneDB]
2. Binding partners, no direction known: HTR3A [IntAct, Lit-BM-17; PMID 17392525]

Intercellular roles and location: cell surface, extracellular, ion channel, plasma membrane, receptor, transmembrane, transporter